Relations of Homo sapiens GNPNAT1 in PathBank, through Pathway Commons
These relations were computed from reaction records, so a cited paper may support only one of the underlying steps.

GNPNAT1 catalyses a step that follows the step catalysed by ACAT1 [PMID 5725512, 17371050]; ACAT2 [PMID 15733928]; ACLY [PMID 1371749, 2295639, 18675810, 22102020, 22718913, 23932781 and 4 more]; ACSS1; ACSS2 [PMID 10843999, 12623130, 18675810]; DLAT.
GNPNAT1 catalyses a step that precedes the step catalysed by ACAT1 [PMID 5725512, 17371050]; ACAT2 [PMID 15733928]; ACSL1 [PMID 1531127, 10548543, 15292367, 17379924, 17681178, 18675810]; ACSS1; ACSS2 [PMID 10843999, 12623130, 18675810]; DLAT; SLC27A2 [PMID 10198260, 10479480, 10749848, 11591435, 11980911, 16357361 and 6 more].